Mir1a-2 (MGI:MGI:3618746)
Organism: Mus musculus
Type: Gene Ontology causal activity model

Annotated activities:
- Mir1a-2 acts causally upstream of or within regulation of calcineurin-NFAT signaling cascade [direct assay: PMID 19188439]
- Mir1a-2 acts causally upstream of or within post-transcriptional regulation of gene expression [direct assay: PMID 19188439]
- Mir1a-2 acts causally upstream of or within heart morphogenesis [mutant phenotype: PMID 17397913]
- Mir1a-2 acts causally upstream of or within negative regulation of cardiac muscle cell proliferation [mutant phenotype: PMID 17397913]
- Mir1a-2 acts causally upstream of or within miRNA-mediated post-transcriptional gene silencing (occurs in heart) [direct assay: PMID 15361871]
- Mir1a-2 acts causally upstream of or within cardiac conduction system development [mutant phenotype: PMID 17397913]
- Mir1a-2 acts causally upstream of or within miRNA-mediated post-transcriptional gene silencing (input Irx5) [mutant phenotype: PMID 17397913]
- Mir1a-2 acts causally upstream of or within negative regulation of gene expression [mutant phenotype: PMID 21690310]
- Mir1a-2 acts causally upstream of or within regulation of translation [direct assay: PMID 19188439]
Other statements:
- Mir1a-2 (part of RISC complex) [direct assay: PMID 23185045]